Pathway: CDP-diacylglycerol biosynthesis
Organism: Escherichia coli O1:K1 / APEC

Class: Phospholipid metabolism

Sub-pathway: CDP-diacylglycerol from sn-glycerol 3-phosphate
Step 1 of 3: Glycerol-3-phosphate acyltransferase, gene plsB (Ecok1_40140), UniProt A1AIL8, EC 2.3.1.15
  sn-glycerol 3-phosphate + an acyl-CoA = a 1-acyl-sn-glycero-3-phosphate + CoA [RHEA:15325]
  Location: Cell inner membrane; Peripheral membrane protein; Cytoplasmic side
  Evidence for the pathway: by sequence model
